FMN biosynthesis in Haemophilus influenzae (strain ATCC 51907 / DSM 11121 / KW20 / Rd)

Class: Cofactor biosynthesis

Sub-pathway: FMN from riboflavin (ATP route)
Step 1 of 1: Bifunctional riboflavin kinase/FMN adenylyltransferase, gene ribF (HI_0963), UniProt P44957, EC 2.7.1.26, 2.7.7.2
  riboflavin + ATP = FMN + ADP + H(+) [RHEA:14357]
  FMN + ATP + H(+) = FAD + diphosphate [RHEA:17237]
  Function: Catalyzes the phosphorylation of riboflavin to FMN followed by the adenylation of FMN to FAD.
  Evidence for the pathway: by similarity
